MNXR136426: UHGADA_HP

Reaction: UDP-3-O--3-hydroxypalmetoyl-N-acetylglucosamine + H2O = acetate + UDP-3-O-3-hydroxypalmetoyl-D-glucosamine
Not balanced or not checked.
Compounds:
- UDP-3-O--3-hydroxypalmetoyl-N-acetylglucosamine (MNXM13216; seedM:cpd16103)
- H2O (WATER; mnx:WATER), H2O, charge 0, SMILES [H]O[H]
- acetate (MNXM26; chebi:30089), C2H3O2, charge -1, SMILES CC(=O)[O-]
- UDP-3-O-3-hydroxypalmetoyl-D-glucosamine (MNXM728055; seedM:cpd16114)

The same reaction in each source database:
- ModelSEED rxn11020 (UHGADA_HP; UDP-3-O-acetylglucosaminedeacetylase): H2O + UDP-3-O--3-hydroxypalmetoyl-N-acetylglucosamine = Acetate + UDP-3-O-3-hydroxypalmetoyl-D-glucosamine
